# N-formyl-L-methionyl-L-leucyl-L-phenylalanine
Type: small molecule
Organism: Homo sapiens
Identifier: CHEBI:53490

Targets:
- N-formyl-L-methionyl-L-leucyl-L-phenylalanine (small molecule) up-regulates the activity of FPR1 by chemical activation. PMID 31160049